The Pellicle Polysaccharide Export Porin (PelB) Family (TC 1.B.85)

Transporter Classification Database family. Class 1: Channels/Pores; subclass 1.B: β-Barrel Porins. 6 transport systems.

1.B.85.1.1  The pellicle exporting porin of 1193 aas and 1 N-terminal α-helical TMS with up to 48 β-strands, PelB. The porin is in the N-terminal domain while the 19 predicted periplasmic TPRs are C-terminal. These repeats bind PelA, a periplasmic hydrolase (see the family description and Marmont et al. 2017). PelA and PelB together form a modification and secretion complex essential for Pel polysaccharide-dependent biofilm formation in P. aeruginosa (Marmont et al. 2017).
Example: PelB of Pseudomonas aeruginosa
Substrates: polysaccharide
Protein: pelB (Q9HZE5) - PelB - Pseudomonas aeruginosa (strain ATCC 15692 / DSM 22644 / CIP 104116 / JCM 14847 / LMG 12228 / 1C / PRS 101 / PAO1)
Structures: 5WFT

1.B.85.1.2  Extracellular Matrix protein, PelB, of 1332 aas and 2 TMSs, one N-terminal and one C-terminal.
Example: UP of Ralstonia solanacearum
Protein: M4UGJ8 - Extracellular Matrix protein PelB - Ralstonia solanacearum FQY_4 - 1 TMS

1.B.85.1.3  Biofilm formation protein, PelB, of ``59 aas and 1 N-terminal TMS and possibly a second near the C-terminus.
Example: of Alishewanella agri
Protein: I8U7T9 - Biofilm formation protein PelB - Alishewanella agri BL06 - 1 TMS

1.B.85.1.4  Tetratricopeptide repeat-containing protein, TPR_4, of 900 aas and 1 N-terminal TMS.
Example: TPR_4 of Nitrosospira multiformis
Protein: Q2Y889 - Tetratricopeptide TPR_4 - Nitrosospira multiformis (strain ATCC 25196 / NCIMB 11849 / C 71) - 1 TMS

1.B.85.1.6  Uncharacterized protein of 1278 aas and 1 N-terminal TMS plus 1 possible C-terminal TMS.
Example: UP of Delftia acidovorans
Protein: S2XLX4 - Uncharacterized protein - Delftia acidovorans CCUG 15835 - 1 TMS

1.B.85.1.7  Uncharacterized protein of 1025 aas and 1 N-terminal TMS and possibly one C-terminal TMS.
Example: UP of Marinobacter vinifirmus
Protein: WP_094626014.1 - hypothetical protein - Marinobacter vinifirmus - 2 TMS